MNXR200909: reaction in the MetaNetX namespace

Reaction: 2 reduced [NADPH--hemoprotein reductase] + alpha-terpinene + 2 O2 = 2 oxidized [NADPH--hemoprotein reductase] + carvacrol + 3 H2O
Not balanced or not checked.
Compounds:
- reduced [NADPH--hemoprotein reductase] (MNXM1090405; rheaG:11964)
- alpha-terpinene (MNXM5055; chebi:10334), C10H16, charge 0, SMILES CC1=CC=C(C(C)C)CC1
- O2 (MNXM735438; chebi:15379), O2, charge 0, SMILES O=O
- oxidized [NADPH--hemoprotein reductase] (MNXM1090406; rheaG:11965)
- carvacrol (MNXM45733; chebi:3440), C10H14O, charge 0, SMILES CC1=CC=C(C(C)C)C=C1O
- H2O (WATER; mnx:WATER), H2O, charge 0, SMILES [H]O[H]

The same reaction in each source database:
- Rhea 67412: alpha-terpinene + 2 reduced [NADPH--hemoprotein reductase] + 2 O2 = carvacrol + 2 oxidized [NADPH--hemoprotein reductase] + 3 H2O + 2 H(+)
